# Phenylalanine Biosynthesis (SMP0000827, PW000807)

Organism: Escherichia coli
Category: Metabolite Pathway / Metabolic

## Summary
The phenylalaline biosynthesis pathways is connected with the chorismate biosynthesis pathway. Chorismate biosynthesis produce the chorismate, which further be converted to prephenate by P-protein. Combined with cofactor, H+, prephenate has been further converted to phenylpyruvic acid by P-protein with generated water and carbon dioxide. Phenylalanine transaminase catalyzes phenylpyruvic acid to phenylalaline, and also convert glutamic acid to oxoglutaric acid. Phenylalaline will be further used in phenylalaline metabolism.

## Reactions
1. Chorismate => Prephenate; catalysed by chorismate mutase:pheA (pheA); EC 5.4.99.5
2. Prephenate + Hydrogen Ion => Water + Phenylpyruvic acid + Carbon dioxide; catalysed by chorismate mutase:pheA (pheA)
3. L-Glutamic acid + Phenylpyruvic acid => Oxoglutaric acid + L-Phenylalanine; catalysed by phenylalanine transaminase:aspC (aspC), phenylalanine transaminase:ilvE (ilvE); EC 2.6.1.42

## Linked pathways
Chorismate Biosynthesis (SMP0000836) via Chorismate; Phenylalanine Metabolism (SMP0000938) via L-Phenylalanine

## Proteins
Branched-chain-amino-acid aminotransferase (ilvE, P0AB80); Aspartate aminotransferase (aspC, P00509); P-protein (pheA, P0A9J8)

## Metabolites
Carbon dioxide; Chorismate; Hydrogen Ion; L-Glutamic acid; L-Phenylalanine; Oxoglutaric acid; Phenylpyruvic acid; Prephenate; Water

## References
PMID 15983, PMID 28872702, PMID 2254312, PMID 6396419, PMID 9205837, PMID 3897211, PMID 392469, PMID 3550695, PMID 3897210, PMID 3521591, PMID 6378205